Data on one enzyme class from the literature (BRENDA)

Reaction and mechanism:
- a n-alkanal + NAD(P)+ = an alk-2-enal + NAD(P)H + H+ (catalytic and kinetic mechanism); Rattus norvegicus [Dick 2004b]

Natural substrates and products:
- phase2/antioxidative enzyme; Rattus norvegicus [Dick 2004b]
- illudin M + NADPH -> ? (extremly cytotoxic chemotherapeutic agent in cancer therapy, rapid metabolization by the enzyme); Rattus norvegicus [Dick 2004a]
- illudin S + NADPH -> ? (extremly cytotoxic chemotherapeutic agent in cancer therapy, rapid metabolization by the enzyme); Rattus norvegicus [Dick 2004a]
- irofulven + NADPH -> ? (less cytotoxic chemotherapeutic agent in cancer therapy, rapid metabolization by the enzyme); Rattus norvegicus [Dick 2004a]
- n-alkanal + NAD(P)+ -> alk-2-enal + NAD(P)H (role in detoxication); Rattus norvegicus, Arabidopsis thaliana [Dick 2001, Mano 2002]

Substrates and products:
- catalyzes the hydrogenation of alpha,beta-unsaturated bonds, but not the reduction of the aldehyde moiety in 2-alkenal molecules; Arabidopsis thaliana [Mano 2002]
- reaction product identification by mass spectrometry; Rattus norvegicus [Dick 2004a]
- reduction of the alpha,beta-carbon-carbon double bond to a single bond, broad substrate specificity; Rattus norvegicus [Dick 2001]
- regio- and stereochemistry of hydride transfer, overview; Rattus norvegicus [Dick 2004b]
- (+)-acylfulvene + NADPH -> ?; Homo sapiens [Gong 2006]
- (+)-hydroxymethylacylfulvene + NADPH -> ?; Homo sapiens [Gong 2006]
- (-)-acylfulvene + NADPH -> ?; Homo sapiens [Gong 2006]
- (-)-hydroxymethylacylfulvene + NADPH -> ?; Homo sapiens [Gong 2006]
- (2E),(6Z)-nonadienal + NADPH -> ?; Arabidopsis thaliana [Mano 2005]
- (2E)-4-hydroxynon-2-enal + NADPH + H+ -> 4-hydroxynonanal + NADP+; Artemisia annua [Zhang 2009]
- (2E)-hexenal + NAD(P)H -> n-hexanal + NAD(P)+; Arabidopsis thaliana [Mano 2002]
- (2E)-nonenal + NAD(P)H -> n-nonanal + NAD(P)+; Arabidopsis thaliana [Mano 2002]
- (2E)-pentenal + NAD(P)H -> n-pentanal + NAD(P)+; Arabidopsis thaliana [Mano 2002]
- (S)-(+)-carvone + NADPH + H+ -> ? + NADP+; Zea mays [Wang 2021]
- 1-cyclohexene-1-carboxaldehyde + NADPH + H+ -> cyclohexanecarboxaldehyde + NADP+; Zea mays [Wang 2021]
- 1-octen-3-one + NADPH + H+ -> octan-3-one + NADP+; Zea mays [Wang 2021]
- 1-penten-3-one + NADH -> ? + NAD+; Arabidopsis thaliana, Cucumis sativus [Yamauchi 2011]
- 1-penten-3-one + NADH -> pentan-3-one + NAD+; Cucumis sativus [Yamauchi 2011]
- 1-penten-3-one + NADPH -> ? + NADP+; Cucumis sativus [Yamauchi 2011]
- 1-penten-3-one + NADPH -> pentan-3-one + NADP+; Arabidopsis thaliana, Cucumis sativus [Yamauchi 2011]
- 13-oxo-(9E,11Z)-octadecadienoic acid + NADPH -> ?; Arabidopsis thaliana [Mano 2005]
- 15-deoxy-DELTA12,14-prostaglandin + NADPH -> ?; Rattus norvegicus [Yu 2006]
- 15-deoxy-DELTA12,14-prostaglandin J2 + NADPH + H+ <=> 12,13-dihydro-15-deoxy-DELTA12,14-prostaglandin J2 + NADP+; Rattus norvegicus [Yu 2006]
- 15-oxoprostaglandin E1 + NAD(P)H -> ? + NAD(P)+; Rattus norvegicus [Dick 2001]
- 2-[4-[(E)-(2-oxocyclohexylidene)methyl]phenyl]propanoic acid + NADPH -> 2-[4-[(2-oxocyclohexyl)methyl]phenyl]propanoic acid + NADP+ (2-[4-[(E)-(2-oxocyclohexylidene)methyl]phenyl]propanoic acid is also known as CS-670); Rattus norvegicus [Itoh 2008]
- 2E-hexenal + NADPH + H+ -> hexanal + NADP+; Zea mays [Wang 2021]
- 2E-hexenal + NADPH + H+ -> hexanal + NADP+ (at 12% of the rate with 2E-nonenal); Artemisia annua [Zhang 2009]
- 2E-nonenal + NADPH + H+ -> nonanal + NADP+; Artemisia annua [Zhang 2009]
- 3-buten-2-one + NAD(P)H -> 2-butanone + NAD(P)+; Arabidopsis thaliana [Mano 2002]
- 3-buten-2-one + NADH -> 2-butanone + NAD+; Arabidopsis thaliana, Cucumis sativus [Yamauchi 2011]
- 3-buten-2-one + NADPH -> 2-butanone + NADP+; Arabidopsis thaliana, Cucumis sativus [Yamauchi 2011]
- 3-nonen-2-one + NADPH -> nonan-2-one; Arabidopsis thaliana [Mano 2005]
- 3-penten-2-one + NAD(P)H -> 2-pentanone + NAD(P)+; Arabidopsis thaliana [Mano 2002]
- 3-penten-2-one + NADH -> 2-pentanone + NAD+; Cucumis sativus [Yamauchi 2011]
- 3-penten-2-one + NADPH -> 2-pentanone + NADP+; Cucumis sativus [Yamauchi 2011]
- 4-hexen-3-one + NADH -> hexan-3-one + NAD+; Arabidopsis thaliana, Cucumis sativus [Yamauchi 2011]
- 4-hexen-3-one + NADPH -> hexan-3-one + NADP+; Arabidopsis thaliana, Cucumis sativus [Yamauchi 2011]
- 4-hydroxy-(2E)-hexenal + NAD(P)H -> 4-hydroxyhexenal + NAD(P)+; Arabidopsis thaliana [Mano 2002]
- 4-hydroxy-(2E)-nonenal + NAD(P)H -> 4-hydroxynonylaldehyde + NAD(P)+; Rattus norvegicus, Arabidopsis thaliana [Dick 2001, Mano 2002]
- 4-hydroxy-(2E)-nonenal + NADPH + H+ -> 4-hydroxynonanal + NADP+; Arabidopsis thaliana [Mano 2005]
- 4-oxo-(2E)-nonenal + NADPH + H+ -> 4-oxononanal + NADP+; Arabidopsis thaliana [Mano 2005]
- 9-oxo-(10E,12Z)-octadecadienoic acid + NADPH -> ?; Arabidopsis thaliana [Mano 2005]
- artemisinic aldehyde + NADPH + H+ -> dihydroartemisinic aldehyde + NADP+ (at 1.9% of the rate with 2E-nonenal; product: 88% 11S- and 12% 11R-isomer); Artemisia annua [Zhang 2009]
- benzylidine acetone + NAD(P)H -> ? + NAD(P)+ (reduction of alpha,beta-double bond); Rattus norvegicus [Dick 2001]
- cinnamyl aldehyde + NADPH + H+ -> 3-phenylpropanal + NADP+; Zea mays [Wang 2021]
- crotonaldehyde + NADH -> butanal + NAD+; Arabidopsis thaliana, Cucumis sativus [Yamauchi 2011]
- crotonaldehyde + NADPH -> butanal + NADP+; Arabidopsis thaliana, Cucumis sativus [Yamauchi 2011]
- diamide + NAD(P)H -> ? + NAD(P)+; Arabidopsis thaliana [Mano 2002]
- ethyl vinyl ketone + NAD(P)H -> diethylketone + NAD(P)+; Rattus norvegicus [Dick 2001]
- illudin M + NADPH -> ?; Rattus norvegicus [Dick 2004a]
- illudin S + NADPH -> ?; Rattus norvegicus [Dick 2004a]
- irofulven + NADPH -> ?; Rattus norvegicus [Dick 2004a]
- methyl vinyl ketone + NAD(P)H -> dimethylketone + NAD(P)+; Rattus norvegicus [Dick 2001]
- n-alkanal + NAD(P)+ -> alk-2-enal + NAD(P)H; Rattus norvegicus [Dick 2001]
- n-alkanal + NAD(P)+ -> alk-2-enal + NAD(P)H (carbon chain length C3-C9 serves as substrates); Arabidopsis thaliana [Mano 2002]
- propenal + NAD(P)H -> propanal + NAD(P)+ (synonym: acrolein); Rattus norvegicus, Arabidopsis thaliana [Dick 2001, Mano 2002]
- propenal + NADH -> propanal + NAD+; Arabidopsis thaliana, Cucumis sativus [Yamauchi 2011]
- propenal + NADPH -> propanal + NADP+; Arabidopsis thaliana, Cucumis sativus [Yamauchi 2011]
- trans,trans-2,4-alkadienal + NAD(P)H -> ? + NAD(P)+; Rattus norvegicus [Dick 2001]
- trans-2-alkenal + NAD(P)H -> alkanal + NAD(P)+; Rattus norvegicus [Dick 2001]
- trans-2-nonenal + NAD(P)H -> nonanal + NAD(P)+; Rattus norvegicus [Dick 2004b]
- trans-2-nonenal + NADPH + H+ -> nonanal + NADP+; Zea mays [Wang 2021]
- trans-2-pentenal + NADPH -> pentanal + NADP+; Rattus norvegicus [Yu 2006]
- trans-3-nonen-2-one + NAD(P)H -> 2-nonanone + NAD(P)+; Rattus norvegicus [Dick 2004b]
- trans-4-hydroxy-2-alkenal + NAD(P)H -> 4-hydroxyalkanal + NAD(P)+; Rattus norvegicus [Dick 2001]

Cofactors:
- no cofactor: NADH; Artemisia annua [Zhang 2009]
- NADH (enzyme operates 30times faster in the presence of NADPH than in the presence of NADH); Arabidopsis thaliana, Cucumis sativus [Yamauchi 2011]
- NADH (low activity, 20fold higher activity with NADPH); Rattus norvegicus [Dick 2004b]
- NADPH; Rattus norvegicus, Arabidopsis thaliana, Homo sapiens, Artemisia annua, Zea mays [Dick 2001, Mano 2002, Dick 2004a, Yu 2006, Gong 2006, Mano 2005, Zhang 2009, Wang 2021]
- NADPH (dependent); Rattus norvegicus [Itoh 2008]
- NADPH (dependent on, beta-specific); Rattus norvegicus [Dick 2004b]
- NADPH (enzyme operates 30times faster in the presence of NADPH than in the presence of NADH); Arabidopsis thaliana, Cucumis sativus [Yamauchi 2011]

Metals and ions:
- enzyme contains no Zn2+; Rattus norvegicus [Dick 2004b]
- Ca2+ (stimulates activity); Rattus norvegicus [Itoh 2008]
- K+ (stimulates activity); Rattus norvegicus [Itoh 2008]
- Li+ (stimulates activity); Rattus norvegicus [Itoh 2008]
- Mg2+ (stimulates activity); Rattus norvegicus [Itoh 2008]
- Mn2+ (stimulates activity); Rattus norvegicus [Itoh 2008]
- Na+ (stimulates activity); Rattus norvegicus [Itoh 2008]

Activators (+):
- ammonium sulfate (stimulates activity); Rattus norvegicus [Itoh 2008]
- CH3COO- NH4+ (stimulates activity); Rattus norvegicus [Itoh 2008]
- CH3COONa (stimulates activity); Rattus norvegicus [Itoh 2008]
- estradiol (the transcription of 2AER is estradiol-induced and correlates with conditional salt tolerance); Arabidopsis thaliana [Papdi 2008]
- Na2S2O5 (stimulates activity); Rattus norvegicus [Itoh 2008]
- Na2SO4 (stimulates activity); Rattus norvegicus [Itoh 2008]

Inhibitors (-):
- finasteride has no inhibitory effect; Rattus norvegicus [Itoh 2008]
- no inhibition by 9,10-phenanthroline; Rattus norvegicus [Dick 2004b]
- 15-keto prostaglandin F2alpha (43.06% residual activity at 0.1 mM); Rattus norvegicus [Itoh 2008]
- 2-nonanone (product inhibition, competitive versus trans-3-nonen-2-one); Rattus norvegicus [Dick 2004b]
- benzylidene acetophenone (21.09% residual activity at 0.5 mM); Rattus norvegicus [Itoh 2008]
- cyclovalone; Rattus norvegicus [Dick 2001]
- dicoumarol (11.45% residual activity at 0.1 mM); Rattus norvegicus [Itoh 2008]
- illudin M; Rattus norvegicus [Dick 2004a]
- illudin S; Rattus norvegicus [Dick 2004a]
- indomethacin (14.22% residual activity at 0.1 mM); Rattus norvegicus [Itoh 2008]
- irofulven (recombinant human 293 cells show 100fold increased sensitivity compared to the wild-type human 293 cells); Rattus norvegicus [Dick 2004a]
- NADP+ (product inhibition, competitive versus NADPH); Rattus norvegicus [Dick 2004b]
- progesterone; Rattus norvegicus [Dick 2001]
- quercetin; Rattus norvegicus [Dick 2001]
- quercitrin (13.14% residual activity at 0.1 mM); Rattus norvegicus [Itoh 2008]
- Zn2+; Rattus norvegicus [Dick 2004b]

Ki:
- product inhibition kinetics; Rattus norvegicus [Dick 2004b]

KM:
- ordered Theorell-Chance kinetic mechanism, steady-state kinetics, detailed analysis, kinetic isotopic effects; Rattus norvegicus [Dick 2004b]
- 0.000673 mM for 3-nonen-2-one (pH 6.0); Arabidopsis thaliana [Mano 2005]
- 0.001 mM for 15-oxoprostaglandin E1 (30°C); Rattus norvegicus [Dick 2001]
- 0.00124 mM for 4-oxo-(2E)-nonenal (pH 6.0); Arabidopsis thaliana [Mano 2005]
- 0.00392 mM for 13-oxo-(9E,11Z)-octadecadienoic acid (pH 6.0); Arabidopsis thaliana [Mano 2005]
- 0.004 mM for NADPH (recombinant enzyme, pH 7.2, 25°C, with substrate trans-2-nonenal); Rattus norvegicus [Dick 2004b]
- 0.005 mM for (2E)-nonenal (pH 6); Arabidopsis thaliana [Mano 2002]
- 0.0052 mM for 3-penten-2-one (pH 6); Arabidopsis thaliana [Mano 2002]
- 0.0064 mM for 2E-nonenal (pH 7.0, 30°C); Artemisia annua [Zhang 2009]
- 0.0096 mM for 15-deoxy-DELTA12,14-prostaglandin J2 (pH 7.2); Rattus norvegicus [Yu 2006]
- 0.01 mM for 9-oxo-(10E,12Z)-octadecadienoic acid (pH 6.0); Arabidopsis thaliana [Mano 2005]
- 0.01 mM for NADPH (pH 7.0, 25°C); Arabidopsis thaliana [Yamauchi 2011]
- 0.0113 mM for (2E,6Z)-nonadienal (pH 6.0); Arabidopsis thaliana [Mano 2005]
- 0.0134 mM for 4-hydroxy-(2E)-nonenal (pH 6); Arabidopsis thaliana [Mano 2002]
- 0.0134 mM for 4-hydroxy-(2E)-nonenal (pH 6.0); Arabidopsis thaliana [Mano 2005]
- 0.02 mM for 2-[4-[(E)-(2-oxocyclohexylidene)methyl]phenyl]propanoic acid (at 30°C); Rattus norvegicus [Itoh 2008]
- 0.023 mM for 4-hexen-3-one (pH 7.0, 25°C); Cucumis sativus [Yamauchi 2011]
- 0.028 mM for trans-3-nonen-2-one (recombinant enzyme, pH 7.2, 25°C); Rattus norvegicus [Dick 2004b]
- 0.032 mM for NADPH (recombinant enzyme, pH 7.2, 25°C, with substrate trans-3-nonen-2-one); Rattus norvegicus [Dick 2004b]
- 0.053 mM for NADH (pH 7.0, 25°C); Arabidopsis thaliana [Yamauchi 2011]
- 0.055 mM for 3-buten-2-one (pH 6); Arabidopsis thaliana [Mano 2002]
- 0.071 mM for artemisinic aldehyde (pH 7.0, 30°C); Artemisia annua [Zhang 2009]
- 0.078 mM for trans-2-nonenal (recombinant enzyme, pH 7.2, 25°C); Rattus norvegicus [Dick 2004b]
- 0.109 mM for illudin M (recombinant enzyme, pH 7.4, 37°C); Rattus norvegicus [Dick 2004a]
- 0.11 mM for ethyl vinyl ketone (30°C); Rattus norvegicus [Dick 2001]
- 0.12 mM for 4-hexen-3-one (pH 7.0, 25°C); Arabidopsis thaliana [Yamauchi 2011]
- 0.12 mM for 4-hydroxy-2-nonenal (30°C); Rattus norvegicus [Dick 2001]
- 0.128 mM for Diamide (pH 6); Arabidopsis thaliana [Mano 2002]
- 0.13 mM for 3-buten-2-one (pH 7.0, 25°C); Arabidopsis thaliana [Yamauchi 2011]
- 0.145 mM for 4-hydroxy-(2E)-hexenal (pH 6); Arabidopsis thaliana [Mano 2002]
- 0.145 mM for irofulven (recombinant enzyme, pH 7.4, 37°C); Rattus norvegicus [Dick 2004a]
- 0.15 mM for acrolein (30°C); Rattus norvegicus [Dick 2001]
- 0.185 mM for NADPH (pH 7.0, 25°C); Cucumis sativus [Yamauchi 2011]
- 0.213 mM for (-)-hydroxymethylacylfulvene (pH 7.2, 37°C); Homo sapiens [Gong 2006]
- 0.232 mM for (2E)-hexenal (pH 6); Arabidopsis thaliana [Mano 2002]
- 0.24 mM for trans-2-pentenal (pH 7.2); Rattus norvegicus [Yu 2006]
- 0.243 mM for (+)-hydroxymethylacylfulvene (pH 7.2, 37°C); Homo sapiens [Gong 2006]
- 0.29 mM for 1-penten-3-one (pH 7.0, 25°C); Arabidopsis thaliana [Yamauchi 2011]
- 0.308 mM for illudin S (recombinant enzyme, pH 7.4, 37°C); Rattus norvegicus [Dick 2004a]
- 0.465 mM for (+)-acylfulvene (pH 7.2, 37°C); Homo sapiens [Gong 2006]
- 0.538 mM for (-)-acylfulvene (pH 7.2, 37°C); Homo sapiens [Gong 2006]
- 0.58 mM for 1-penten-3-one (pH 7.0, 25°C); Cucumis sativus [Yamauchi 2011]
- 0.63 mM for 3-penten-2-one (pH 7.0, 25°C); Cucumis sativus [Yamauchi 2011]
- 1.42 mM for (2E)-pentenal (pH 6); Arabidopsis thaliana [Mano 2002]
- 1.8 mM for crotonaldehyde (pH 7.0, 25°C); Arabidopsis thaliana [Yamauchi 2011]
- 13.6 mM for propenal (pH 7.0, 25°C); Cucumis sativus [Yamauchi 2011]
- 2.88 mM for 3-buten-2-one (pH 7.0, 25°C); Cucumis sativus [Yamauchi 2011]
- 29.8 mM for crotonaldehyde (pH 7.0, 25°C); Cucumis sativus [Yamauchi 2011]
- 3.5 mM for propenal (pH 7.0, 25°C); Arabidopsis thaliana [Yamauchi 2011]
- 4.64 mM for NADH (pH 7.0, 25°C); Cucumis sativus [Yamauchi 2011]
- 4.65 mM for propenal (pH 6); Arabidopsis thaliana [Mano 2002]

kcat:
- 0.308 s-1 for 15-deoxy-DELTA12,14-prostaglandin J2 (pH 7.2); Rattus norvegicus [Yu 2006]
- 0.583 s-1 for (2E)-pentenal (pH 6); Arabidopsis thaliana [Mano 2002]
- 0.667 s-1 for propenal (pH 6); Arabidopsis thaliana [Mano 2002]
- 0.7 s-1 for 4-hydroxy-(2E)-hexenal (pH 6); Arabidopsis thaliana [Mano 2002]
- 0.85 s-1 for (2E)-nonenal (pH 6); Arabidopsis thaliana [Mano 2002]
- 0.94 s-1 for 9-oxo-(10E,12Z)-octadecadienoic acid (pH 6.0); Arabidopsis thaliana [Mano 2005]
- 0.97 s-1 for trans-2-pentenal (pH 7.2); Rattus norvegicus [Yu 2006]
- 1.05 s-1 for (2E)-hexenal (pH 6); Arabidopsis thaliana [Mano 2002]
- 1.1 s-1 for 13-oxo-(9E,11Z)-octadecadienoic acid (pH 6.0); Arabidopsis thaliana [Mano 2005]
- 1.3 s-1 for crotonaldehyde (pH 7.0, 25°C); Arabidopsis thaliana [Yamauchi 2011]
- 1.38 s-1 for 3-buten-2-one (pH 6); Arabidopsis thaliana [Mano 2002]
- 1.47 s-1 for 4-hydroxy-(2E)-nonenal (pH 6); Arabidopsis thaliana [Mano 2002]
- 1.58 s-1 for Diamide (pH 6); Arabidopsis thaliana [Mano 2002]
- 1.72 s-1 for 3-penten-2-one (pH 6); Arabidopsis thaliana [Mano 2002]
- 16.83 s-1 for trans-2-pentenal (pH 7.2); Rattus norvegicus [Yu 2006]
- 160 s-1 for ethyl vinyl ketone (30°C); Rattus norvegicus [Dick 2001]
- 18.9 s-1 for 3-nonen-2-one (pH 6.0); Arabidopsis thaliana [Mano 2005]
- 20-50 s-1 for 4-hydroxy-(2E)-nonenal (pH 6.0); Arabidopsis thaliana [Mano 2005]
- 20.1 s-1 for 4-oxo-(2E)-nonenal (pH 6.0); Arabidopsis thaliana [Mano 2005]
- 22 s-1 for 3-penten-2-one (pH 7.0, 25°C); Cucumis sativus [Yamauchi 2011]
- 22 s-1 for propenal (pH 7.0, 25°C); Arabidopsis thaliana [Yamauchi 2011]
- 23 s-1 for NADH (pH 7.0, 25°C); Arabidopsis thaliana [Yamauchi 2011]
- 23 s-1 for NADPH (pH 7.0, 25°C); Arabidopsis thaliana [Yamauchi 2011]
- 3.3 s-1 for 4-hexen-3-one (pH 7.0, 25°C); Arabidopsis thaliana [Yamauchi 2011]
- 3.5 s-1 for 3-buten-2-one (pH 7.0, 25°C); Arabidopsis thaliana [Yamauchi 2011]
- 3.67 s-1 for acrolein (30°C); Rattus norvegicus [Dick 2001]
- 33.9 s-1 for (2E,6Z)-nonadienal (pH 6.0); Arabidopsis thaliana [Mano 2005]
- 4 s-1 for 1-penten-3-one (pH 7.0, 25°C); Arabidopsis thaliana [Yamauchi 2011]
- 40 s-1 for 15-oxoprostaglandin E1 (30°C); Rattus norvegicus [Dick 2001]
- 42 s-1 for crotonaldehyde (pH 7.0, 25°C); Cucumis sativus [Yamauchi 2011]
- 61 s-1 for 1-penten-3-one (pH 7.0, 25°C); Cucumis sativus [Yamauchi 2011]
- 63 s-1 for propenal (pH 7.0, 25°C); Cucumis sativus [Yamauchi 2011]
- 66.7 s-1 for 4-hydroxy-2-nonenal (30°C); Rattus norvegicus [Dick 2001]
- 68 s-1 for 4-hexen-3-one (pH 7.0, 25°C); Cucumis sativus [Yamauchi 2011]
- 74 s-1 for 3-buten-2-one (pH 7.0, 25°C); Cucumis sativus [Yamauchi 2011]
- 75 s-1 for NADH (pH 7.0, 25°C); Cucumis sativus [Yamauchi 2011]
- 75 s-1 for NADPH (pH 7.0, 25°C); Cucumis sativus [Yamauchi 2011]
- 88.1 s-1 for 4-hydroxy-(2E)-nonenal (pH 6.0); Arabidopsis thaliana [Mano 2005]

kcat/KM:
- 105 mM-1 s-1 for 1-penten-3-one (pH 7.0, 25°C); Cucumis sativus [Yamauchi 2011]
- 13.8 mM-1 s-1 for 1-penten-3-one (pH 7.0, 25°C); Arabidopsis thaliana [Yamauchi 2011]
- 16.2 mM-1 s-1 for NADH (pH 7.0, 25°C); Cucumis sativus [Yamauchi 2011]
- 2300 mM-1 s-1 for NADPH (pH 7.0, 25°C); Arabidopsis thaliana [Yamauchi 2011]
- 25.7 mM-1 s-1 for 3-buten-2-one (pH 7.0, 25°C); Cucumis sativus [Yamauchi 2011]
- 26.9 mM-1 s-1 for 3-buten-2-one (pH 7.0, 25°C); Arabidopsis thaliana [Yamauchi 2011]
- 27.5 mM-1 s-1 for 4-hexen-3-one (pH 7.0, 25°C); Arabidopsis thaliana [Yamauchi 2011]
- 2960 mM-1 s-1 for 4-hexen-3-one (pH 7.0, 25°C); Cucumis sativus [Yamauchi 2011]
- 34.9 mM-1 s-1 for 3-penten-2-one (pH 7.0, 25°C); Cucumis sativus [Yamauchi 2011]
- 4.63 mM-1 s-1 for propenal (pH 7.0, 25°C); Cucumis sativus [Yamauchi 2011]
- 406 mM-1 s-1 for NADPH (pH 7.0, 25°C); Cucumis sativus [Yamauchi 2011]
- 434 mM-1 s-1 for NADH (pH 7.0, 25°C); Arabidopsis thaliana [Yamauchi 2011]
- 6.28 mM-1 s-1 for propenal (pH 7.0, 25°C); Arabidopsis thaliana [Yamauchi 2011]

Specific activity:
- 0.0054 µmol/min/mg (cytosol extract); Rattus norvegicus [Itoh 2008]
- 0.275 µmol/min/mg (purified recombinant enzyme, substrate irofulven); Rattus norvegicus [Dick 2004a]
- 0.803 µmol/min/mg (after 150fold purification); Rattus norvegicus [Itoh 2008]
- 115.9 µmol/min/mg (purified recombinant enzyme, substrate illudin S); Rattus norvegicus [Dick 2004a]
- 44.1 µmol/min/mg (purified recombinant enzyme, substrate illudin M); Rattus norvegicus [Dick 2004a]

Function:
- malfunction (leaf aldehyde compositions in the AER-overproducing tobaccos and wild type leaves are analyzed. In wild-tpye leaves, 2-alkenals such as (E)-2-pentenal, acrolein, and (E)-2-hexenal are increased by 70-290% after 30 min-illumination. In the leaves of AER-tobaccos, light-dependent increase of these 2-alkenals is lower); Arabidopsis thaliana [Mano 2010]
- metabolism (up-regulated 2-alkenal reductase expression improves low-nitrogen tolerance in maize by alleviating oxidative stress); Zea mays [Wang 2021]

Expression:
- up-regulated (expression level does not significantly differ between plants grown under high nitrogen conditions and low nitrogen hydroponic conditions); Zea mays [Wang 2021]

Localisation:
- chloroplast; Arabidopsis thaliana, Cucumis sativus [Yamauchi 2011]
- cytosol; Rattus norvegicus, Cucumis sativus, Arabidopsis thaliana [Itoh 2008, Yamauchi 2011, Mas Y Mas 2017]
- cytosol (At-AER protein fused with the Aequorea victoria green fluorescent protein localizes in cytosol and the nucleus in Bright-Yellow 2 cells of tobacco); Arabidopsis thaliana [Mano 2005]
- nucleus (At-AER protein fused with the Aequorea victoria green fluorescent protein localizes in cytosol and the nucleus in Bright-Yellow 2 cells of tabacco); Arabidopsis thaliana [Mano 2005]

Source tissue:
- Dbr1 expression is readily detectable in aerial parts of the plant, but not in the roots; Artemisia annua [Zhang 2009]
- leaf; Arabidopsis thaliana, Cucumis sativus [Mano 2005, Yamauchi 2011]
- leaf (mainly expressed in the leaves); Zea mays [Wang 2021]
- leaf (rosette leaf, caulette leaf, wilted leaf); Arabidopsis thaliana [Papdi 2008]
- leaf sheath (partially in the leaf sheath); Zea mays [Wang 2021]
- liver; Rattus norvegicus [Stoffel 1975, Dick 2001, Itoh 2008]
- root (expression is low in the roots); Zea mays [Wang 2021]
- silique (developed silique); Arabidopsis thaliana [Papdi 2008]

Subunits:
- x * 38500, calculated; Artemisia annua [Zhang 2009]
- dimer (2 * 45000, SDS-PAGE, enzyme can form dimeric and trimeric aggretates); Rattus norvegicus [Stoffel 1975]
- monomer; Arabidopsis thaliana, Cucumis sativus [Yamauchi 2011]
- trimer (3 * 45000, SDS-PAGE, enzyme can form dimeric and trimeric aggretates); Rattus norvegicus [Stoffel 1975]

Molecular weight:
- 135000 Da (trimeric form, gel filtration); Rattus norvegicus [Stoffel 1975]
- 35000 Da (SDS-PAGE); Rattus norvegicus [Itoh 2008]
- 38500 Da (x * 38500, calculated); Artemisia annua [Zhang 2009]
- 42000 Da (SDS-PAGE); Arabidopsis thaliana, Cucumis sativus [Yamauchi 2011]
- 45000 Da (2 * 45000, SDS-PAGE, enzyme can form dimeric and trimeric aggretates); Rattus norvegicus [Stoffel 1975]
- 45000 Da (3 * 45000, SDS-PAGE, enzyme can form dimeric and trimeric aggretates); Rattus norvegicus [Stoffel 1975]
- 90000 Da (dimeric form, gel filtration); Rattus norvegicus [Stoffel 1975]

pH optimum:
- 6; Arabidopsis thaliana [Mano 2002]
- 7; Artemisia annua [Zhang 2009]
- 7.2 (assay at); Rattus norvegicus [Dick 2004b]
- 7.4 (assay at); Rattus norvegicus [Dick 2004a]

pH range:
- pH-profile; Rattus norvegicus [Dick 2004b]
- 5.3-6.6 (50% activity at pH 5.3 and pH 6.6); Arabidopsis thaliana [Mano 2002]

Temperature optimum:
- 25 °C (assay at); Rattus norvegicus [Dick 2004b]
- 30 °C (assay at); Rattus norvegicus [Dick 2001]
- 37 °C (assay at); Rattus norvegicus [Dick 2004a]

Storage:
- -80°C, no loss of activity for 8 months; Rattus norvegicus [Dick 2001]

Cloning:
- expressed in Escherichia coli Top10 cells; Rattus norvegicus [Itoh 2008]
- expression in Escherichia coli; Rattus norvegicus, Artemisia annua, Zea mays [Yu 2006, Zhang 2009, Wang 2021]
- heterologous expression of At-AER in tobacco suppresses the damages of leaf tissue by the exogenously added reactive carbonyl 4-hydroxy-(2E)-nonenal. The leaves of At-AER overproducing tobaccos suffer less damage caused by photooxidative stress due to MV/light or to intense light only; Arabidopsis thaliana [Mano 2005]
- human embryonic kidney cells (293 cell line) are transiently transfected either with an episomal rAOR overexpression vector (pCEP4-rAOR) or control vector (pCEP4). AOR transfected cells produce a 7-8fold higher expression of AOR than control cells; Homo sapiens [Gong 2006]
- in transgenic tobaccos that overexpress the AER gene; Arabidopsis thaliana [Mano 2010]
- overexpressed in Escherichia coli as a GST-fusion protein; Arabidopsis thaliana, Cucumis sativus [Yamauchi 2011]
- overexpression in human 293 cells increases their sensitivity to irofulven by 100fold compared to control human 293 cells; Rattus norvegicus [Dick 2004a]

Purification:
- 2',5'-ADP Sepharose 4B column chromatography, Resource Q column chromatography, and HiLoad Superdex gel filtration; Rattus norvegicus [Itoh 2008]
- homogeneity; Rattus norvegicus, Arabidopsis thaliana [Stoffel 1975, Mano 2002]
- recombinant; Rattus norvegicus [Yu 2006]
- using anion exchange chromatography, hydroxyapatite, phenyl-Sepharose, and gel filtration; Arabidopsis thaliana, Cucumis sativus [Yamauchi 2011]

Enzyme: EC 1.3.1.74: 2-alkenal reductase [NAD(P)+].
Synonyms: 2-alkenal reductase, 2AER, AER, alkenal/one oxidoreductase, alkenal/one reductase, AOR, At-AER, At5g16970, AtAOR, bifunctional LTB4 12-hydroxydehydrogenase/15-oxo-prostaglandin 13-reductase, CS-670 double-bond reductase, CsAOR, Dbr1, double bond reductase, LTB4 12-HD/PGR, NADPH alkenal/one oxidoreductase, NADPH-dependent alkenal/one oxidoreductase
BRENDA pathways: sesquiterpene lactone biosynthesis
MetaCyc pathways: artemisinin and arteannuin B biosynthesis; detoxification of reactive carbonyls in chloroplasts; dihydroconiferyl alcohol biosynthesis
Protein:
- Rattus norvegicus, Arabidopsis thaliana, Homo sapiens, Artemisia annua [Stoffel 1975, Dick 2001, Mano 2002, Dick 2004a, Dick 2004b, Yu 2006, Gong 2006, Mano 2005, Itoh 2008, Zhang 2009, Yamauchi 2011, Mano 2010]
- line N180; Arabidopsis thaliana [Papdi 2008]
- AER (Q39172); Arabidopsis thaliana [Mas Y Mas 2017]
- ChlAOR (E2S0A5), CytAOR (E2S0A6) (ChlAOR (E2S0A5): chloroplast variant; CytAOR (E2S0A6): cytosolic variant); Cucumis sativus [Yamauchi 2011]
- K7TK74; Zea mays [Wang 2021]
Names used:
- 2-alkenal reductase; Arabidopsis thaliana [Mano 2010]
- 2AER; Arabidopsis thaliana [Papdi 2008]
- AER; Arabidopsis thaliana [Mano 2010]
- alkenal/one oxidoreductase; Rattus norvegicus, Arabidopsis thaliana, Cucumis sativus [Dick 2004b, Yu 2006, Yamauchi 2011]
- alkenal/one reductase; Homo sapiens, Arabidopsis thaliana [Gong 2006, Mas Y Mas 2017]
- AOR; Rattus norvegicus, Homo sapiens [Dick 2004a, Dick 2004b, Gong 2006]
- At-AER; Arabidopsis thaliana [Mano 2005]
- At5g16970; Arabidopsis thaliana [Mano 2010, Mas Y Mas 2017]
- AtAER; Arabidopsis thaliana [Mas Y Mas 2017]
- AtAOR; Arabidopsis thaliana [Yamauchi 2011]
- bifunctional LTB4 12-hydroxydehydrogenase/15-oxo-prostaglandin 13-reductase (a beta-NADPH-dependent alkenal/one oxidoreductase which has a role for leukotriene B4 12-hydroxydehydrogenase/15-ketoprostaglandinDELTA13-reductase); Rattus norvegicus [Itoh 2008]
- CS-670 double-bond reductase; Rattus norvegicus [Itoh 2008]
- CsAOR; Cucumis sativus [Yamauchi 2011]
- Dbr1; Artemisia annua [Zhang 2009]
- double bond reductase; Artemisia annua [Zhang 2009]
- LTB4 12-HD/PGR; Rattus norvegicus [Itoh 2008]
- NADPH alkenal/one oxidoreductase; Rattus norvegicus [Dick 2004a]
- NADPH-dependent 2-alkenal reductase; Zea mays [Wang 2021]
- NADPH-dependent alkenal/one oxidoreductase; Rattus norvegicus [Itoh 2008]
- ZmAER; Zea mays [Wang 2021]

References:
[Stoffel 1975] Stoffel, W.; Därr, W. Purification and characterization of 2-alkenal reductase (1975), Hoppe-Seyler's Z. Physiol. Chem., 356, 385-390.
[Dick 2001] Dick, R.A.; Kwak, M.K.; Sutter, T.R.; Kensler, T.W. Antioxidative function and substrate specificity of NAD(P)H-dependent alkenal/one oxidoreductase. A new role for leukotriene B4 12-hydroxydehydrogenase/15-oxoprostaglandin 13-reductase (2001), J. Biol. Chem., 276, 40803-40810.
[Mano 2002] Mano, J.i.; Torii, Y.; Hayashi, S.i.; Takimoto, K.; Matsui, K.; Nakamura, K.; Inze, D.; Babiychuk, E.; Kushnir, S.; Asada, K. The NADPH:quinone oxidoreductase P1-x-crystallin in Arabidopsis catalyzes the alpha,beta-hydrogenation of 2-alkenals: Detoxication of the lipid peroxide-derived reactive aldehydes (2002), Plant Cell Physiol., 43, 1445-1455.
[Dick 2004a] Dick, R.A.; Yu, X.; Kensler, T.W. NADPH alkenal/one oxidoreductase activity determines sensitivity of cancer cells to the chemotherapeutic alkylating agent irofulven (2004), Clin. Cancer Res., 10, 1492-1499.
[Dick 2004b] Dick, R.A.; Kensler, T.W. The catalytic and kinetic mechanisms of NADPH-dependent alkenal/one oxidoreductase (2004), J. Biol. Chem., 279, 17269-17277.
[Yu 2006] Yu, X.; Egner, P.A.; Wakabayashi, J.; Wakabayashi, N.; Yamamoto, M.; Kensler, T.W. Nrf2-mediated induction of cytoprotective enzymes by 15-deoxy-DELTA12,14-prostaglandin J2 is attenuated by alkenal/one oxidoreductase (2006), J. Biol. Chem., 281, 26245-26252.
[Gong 2006] Gong, J.; Neels, J.F.; Yu, X.; Kensler, T.W.; Peterson, L.A.; Sturla, S.J. Investigating the role of stereochemistry in the activity of anticancer acylfulvenes: synthesis, reductase-mediated bioactivation, and cellular toxicity (2006), J. Med. Chem., 49, 2593-2599.
[Mano 2005] Mano, J.; Belles-Boix, E.; Babiychuk, E.; Inze, D.; Torii, Y.; Hiraoka, E.; Takimoto, K.; Slooten, L.; Asada, K.; Kushnir, S. Protection against photooxidative injury of tobacco leaves by 2-alkenal reductase. Detoxication of lipid peroxide-derived reactive carbonyls (2005), Plant Physiol., 139, 1773-1783.
[Papdi 2008] Papdi, C.; Abraham, E.; Joseph, M.P.; Popescu, C.; Koncz, C.; Szabados, L. Functional identification of Arabidopsis stress regulatory genes using the controlled cDNA overexpression system (2008), Plant Physiol., 147, 528-542.
[Itoh 2008] Itoh, K.; Yamamoto, K.; Adachi, M.; Kosaka, T.; Tanaka, Y. Leukotriene B4 12-hydroxydehydrogenase/15-ketoprostaglandin DELTA13-reductase (LTB4 12-HD/PGR) responsible for the reduction of a double-bond of the alpha,beta-unsaturated ketone of an aryl propionic acid non-steroidal anti-inflammatory agent CS-670 (2008), Xenobiotica, 38, 249-263.
[Zhang 2009] Zhang, Y.; Teoh, K.; Reed, D.; Covello, P. Molecular cloning and characterization of Dbr1, a 2-alkenal reductase from Artemisia annua (2009), Botany, 87, 643-649.
[Yamauchi 2011] Yamauchi, Y.; Hasegawa, A.; Taninaka, A.; Mizutani, M.; Sugimoto, Y. NADPH-dependent reductases involved in the detoxification of reactive carbonyls in plants (2011), J. Biol. Chem., 286, 6999-7009.
[Mano 2010] Mano, J.; Tokushige, K.; Mizoguchi, H.; Fujii, H.; Khorobrykh, S. Accumulation of lipid peroxide-derived, toxic alpha, beta-unsaturated aldehydes (E)-2-pentenal, acrolein and (E)-2-hexenal in leaves under photoinhibitory illumination (2010), Plant Biotechnol., 27, 193-197.
[Mas Y Mas 2017] Mas Y Mas, S.; Curien, G.; Giustini, C.; Rolland, N.; Ferrer, J.L.; Cobessi, D. Crystal structure of the chloroplastic oxoene reductase ceQORH from Arabidopsis thaliana (2017), Front. Plant Sci., 8, 329 .
[Wang 2021] Wang, Y.; Zhao, Y.; Wang, S.; Liu, J.; Wang, X.; Han, Y.; Liu, F. Up-regulated 2-alkenal reductase expression improves low-nitrogen tolerance in maize by alleviating oxidative stress (2021), Plant Cell Environ., 44, 559-573 .